Pathway figure: p53-dependent and -independent therapeutic strategies for cancer cells
Paper: Therapeutic strategies for head and neck cancer based on p53 status. ICHIRO OTA, et al. Exp Ther Med. 2012 Apr;3(4):585-591. PMC3438665, Figure 1
Text mining of the figure suggests these Homo sapiens genes: PRIMA1, XIAP, MTOR, MDM2

Caption: p53-dependent and -independent therapeutic strategies for cancer cells. Circles, p53 status of cancer cells; black squares, cancer therapeutic tool; white squares, enhancer for cancer therapeutic tool; thin arrows, enhancement; dashed arrows, partial enhancement; thick arrows, therapeutic pathway. MDM2, murine double minute 2; XIAP, X-chromosome-linked inhibitor of apoptosis protein; wtp53, wildtype p53; mp53, mutant p53; siRNA, small interference RNA.
